Organism: Buchnera aphidicola subsp. Acyrthosiphon pisum (strain APS) (Acyrthosiphon pisum symbiotic bacterium)

Member: Enoyl-[acyl-carrier-protein] reductase [NADH] FabI, gene fabI (BU265), UniProt P57353, EC 1.3.1.9
  a 2,3-saturated acyl-[ACP] + NAD(+) = a (2E)-enoyl-[ACP] + NADH + H(+) [RHEA:10240]

Sub-pathway: 7,8-diaminononanoate from 8-amino-7-oxononanoate (SAM route)
Step 1 of 1: Adenosylmethionine-8-amino-7-oxononanoate aminotransferase, gene bioA (BU292), UniProt P57379, EC 2.6.1.62
  (8S)-8-amino-7-oxononanoate + S-adenosyl-L-methionine = S-adenosyl-4-methylsulfanyl-2-oxobutanoate + (7R,8S)-7,8-diammoniononanoate [RHEA:16861]
  Cofactors: pyridoxal 5'-phosphate
  Location: Cytoplasm
  Function: Catalyzes the transfer of the alpha-amino group from S-adenosyl-L-methionine (SAM) to 7-keto-8-aminopelargonic acid (KAPA) to form 7,8-diaminopelargonic acid (DAPA). It is the only aminotransferase known to utilize SAM as an amino donor.
  Evidence for the pathway: by sequence model

Sub-pathway: biotin from 7,8-diaminononanoate
Step 1 of 2: ATP-dependent dethiobiotin synthetase BioD, gene bioD (BU290), UniProt P57377, EC 6.3.3.3
  (7R,8S)-7,8-diammoniononanoate + CO2 + ATP = (4R,5S)-dethiobiotin + ADP + phosphate + 3 H(+) [RHEA:15805]
  Cofactors: Mg(2+)
  Location: Cytoplasm
  Function: Catalyzes a mechanistically unusual reaction, the ATP-dependent insertion of CO2 between the N7 and N8 nitrogen atoms of 7,8-diaminopelargonic acid (DAPA, also called 7,8-diammoniononanoate) to form a ureido ring.
  Evidence for the pathway: by sequence model
Step 2 of 2: Biotin synthase, gene bioB (BU291), UniProt P57378, EC 2.8.1.6
  (4R,5S)-dethiobiotin + (sulfur carrier)-SH + 2 reduced [2Fe-2S]-[ferredoxin] + 2 S-adenosyl-L-methionine = (sulfur carrier)-H + biotin + 2 5'-deoxyadenosine + 2 L-methionine + 2 oxidized [2Fe-2S]-[ferredoxin] [RHEA:22060]
  Cofactors: [4Fe-4S] cluster, [2Fe-2S] cluster
  Evidence for the pathway: by sequence model

Pathway: biotin biosynthesis (cofactor biosynthesis) in Buchnera aphidicola subsp. Acyrthosiphon pisum (strain APS) (Acyrthosiphon pisum symbiotic bacterium).
